# zinc finger and BTB domain-containing protein 1
KEGG ortholog K10488
Symbol: ZBTB1

Genes in model organisms
Homo sapiens (human): ZBTB1
Mus musculus (house mouse): Zbtb1
Rattus norvegicus (rat): Zbtb1
